EC 3.1.13, Exoribonucleases producing XX-phosphomonoesters (SABIO-RK enzyme)
Class: Hydrolases > Acting on ester bonds > Exoribonucleases producing XX-phosphomonoesters

Reactions measured:
- H2O + RNA <-> n RNA
- RNA-DNA duplex <-> Nucleoside 5'-phosphate + RNA-DNA duplex